gamma-butyrobetaine degradation I in Escherichia coli DH1
Subsystem of iECDH1ME8569_1439, a genome-scale metabolic model of Escherichia coli DH1. It holds 1 reaction.
The model file names no subsystems; reactions are grouped by the subsystem or pathway that their identifiers have in BiGG, VMH, KEGG or MetaCyc, so a group may be only a fragment of its pathway.

Boundary reactions, extracellular space, leaves the system: Gamma-butyrobetaine.